1-naphthol
Mus musculus, Comparative Toxicogenomics Database, MeSH C029350

Interactions in context:
- [1-naphthol binds to and results in increased activity of AHR protein] which results in increased expression of CYP1B1 mRNA (PMID 27837168)
- SULT3A1 protein results in increased sulfation of 1-naphthol (PMID 18725199)
- UGT1A6A protein results in increased glucuronidation of 1-naphthol (PMID 8068691)
